Relations of Homo sapiens ARSD in Comparative Toxicogenomics Database, through Pathway Commons
Gene-to-gene relations here were derived automatically, often by joining two papers through a shared chemical. They need not mean that one gene acts on the other.

ARSD has its expression controlled by NOG [PMID 27188386].
ARSD is affected by 2,3,7,8-tetrachlorodibenzodioxine [PMID 22574217]; Copper [PMID 20971185]; N(alpha)-methyl-L-tryptophan [PMID 31054353]; acrylamide [PMID 32763439]; aldehyde [PMID 25014914]; all-trans-retinoic acid [PMID 33167477]; belinostat [PMID 27188386]; benzo[a]pyrene [PMID 22316170, 27901495, 32234424]; bisphenol A [PMID 29275510]; butanal [PMID 26079696]; carbamazepine [PMID 25979313]; coumestrol [PMID 19167446]; cyclosporin A [PMID 20106945]; dorsomorphin [PMID 27188386]; doxorubicin [PMID 29803840]; entinostat [PMID 26272509, 27188386]; genistein [PMID 19371625]; gold molecular entity [PMID 34973136]; methotrexate [PMID 24449571]; methylmercury chloride [PMID 28001369]; nickel sulfate [PMID 22714537]; paracetamol [PMID 26690555]; pentanal [PMID 26079696]; potassium chromate [PMID 22714537]; propanal [PMID 26079696].
ARSD is affected by silicon dioxide [PMID 25895662]; sodium arsenite [PMID 22714537, 28589171]; temozolomide [PMID 31758290]; valproic acid [PMID 24383497, 25979313, 29154799]; vorinostat [PMID 26272509, 27188386].